Possible Homo sapiens genes, matched automatically to the figure's text: TG, TPO, TSHR
Possible Mus musculus genes, matched automatically to the figure's text: Tg, Tpo, Tshr

Caption: SARS-CoV-2 infection-mediated Graves’ disease (autoimmune hyperthyroidism). The illustration shows the outline of various factors and steps possibly involved in the SARS-CoV-2 infection-mediated development of autoimmune hyperthyroidism, Graves’ disease. Specific lymphocyte production and pro-inflammatory pathway activation, and Treg downregulation may promote thyrocytes for the generation of thyroid antibodies that induce apoptosis, which leads to thyroiditis on one side, and on the other side, the antibodies trigger cell proliferation that results in hyperthyroidism
Paper: SARS-CoV-2 plays a pivotal role in inducing hyperthyroidism of Graves’ disease. Avaniyapuram Kannan Murugan, et al. Endocrine. 2021;73(2):243-254. PMC8188762, F2
Pathway figure: SARS-CoV-2 plays a pivotal role in inducing hyperthyroidism of Graves’ disease
